MNXR110080: 4-galactosyl-N-acetylglucosaminide 3-alpha-L-fucosyltransferase

Reaction: GDP + Trifucosyl Lewis y = GDP-L-fucose + G00081
Not balanced or not checked.
Compounds:
- GDP (MNXM1103287; keggG:G10620)
- Trifucosyl Lewis y (MNXM13341; keggG:G00082)
- GDP-L-fucose (MNXM731357; keggG:G10615)
- G00081 (MNXM9271; keggG:G00081)
EC numbers: 2.4.1.-; 2.4.1.152 (4-galactosyl-N-acetylglucosaminide 3-alpha-L-fucosyltransferase); 2.4.1.65 (3-galactosyl-N-acetylglucosaminide 4-alpha-L-fucosyltransferase)

The same reaction in each source database:
- KEGG R06227: GDP-L-fucose + G00081 <=> GDP + Trifucosyl Lewis y
